# Deleted entry
EC 3.5.2.8
Class: Hydrolases > Acting on carbon-nitrogen bonds, other than peptide bonds > In cyclic amides

## Comment
- Deleted entry: cephalosporinase. Now included with EC 3.5.2.6 beta-lactamase

## History
- EC 3.5.2.8 created 1972, deleted 1978
